Text mining of the figure suggests these Homo sapiens genes: TLR3, TLR4, CGAS, BAX, MLKL, RIPK3, FAS, FADD

Caption: CMV encodes different proteins to evade host immune responses: (a) HCMV evades the host’s innate antiviral immune response mediated by pattern recognition receptors by encoding US7, US8, and UL31 proteins that promote the degradation of Toll-like receptors, inhibit the cGAS-STING signaling pathway, and subsequently suppress the expression of downstream antiviral cytokines; (b) HCMV employs multiple viral proteins to inhibit antigen presentation and evade immune clearance: US3, US11, US2, and US6 suppress MHC-I-mediated antigen presentation; US2, US3, and pp65 impair MHC-II presentation to escape T cell recognition; UL40, UL16, UL18, UL20, and viral IL-10 interfere with NK cell-mediated cytotoxicity; (c) HCMV interferes with host cell death pathways through multiple mechanisms to achieve immune evasion. The viral UL37 protein inhibits intrinsic apoptosis, while UL36 functions as a dual-action cell death suppressor that blocks both apoptosis and necroptosis. The IE1 protein suppresses necroptosis by inhibiting the functions of RIPK3 and MLKL. In addition, the autophagy-inhibiting protein TRS1 interacts with Beclin 1 to effectively block the autophagic process
Paper: The Immunoregulatory Mechanisms of Human Cytomegalovirus from Primary Infection to Reactivation. Xiaodan Liu, et al. Pathogens. 2025 Oct;14(10). PMC12567438, F1
Pathway figure: Immunoregulatory Mechanisms of Human Cytomegalovirus from Primary Infection to Reactivation
